trans-octadec-2-enoyl-[acyl-carrier protein] (cpd15572) in ModelSEED biochemistry

formula C29H53N2O8PRS, charge -1, mass 621.0

BiGG toctd2eACP

Formed in:
- R-3-Hydroxyoctadecanoyl-acyl-carrierprotein- <=> H2O + trans-octadec-2-enoyl-[acyl-carrier protein] (rxn07979, EC 4.2.1.61)
- (3R)-3-Hydroxyoctadecanoyl-[acyl-carrier protein] <=> H2O + trans-octadec-2-enoyl-[acyl-carrier protein] (rxn13843)
Consumed in:
- NADH + H+ + trans-octadec-2-enoyl-[acyl-carrier protein] <=> NAD + Octadecanoyl-ACP (rxn08396, EC 1.3.1.9)
- NADPH + H+ + trans-octadec-2-enoyl-[acyl-carrier protein] <=> NADP + Octadecanoyl-ACP (rxn08397, EC 1.3.1.10)
- 0.5 Glycerol-3-phosphate + 0.13 Hexadecenoyl-ACP + 0.03 Octadecanoyl-ACP + 0.33 Palmitoyl-ACP + 0.51 trans-octadec-2-enoyl-[acyl-carrier protein] <=> 0.01 1,2-diacyl-sn-glycerol 3-phosphate + ACP (rxn13785)
- NADH + H+ + trans-octadec-2-enoyl-[acyl-carrier protein] <=> NAD + Stearoyl-[acyl-carrier protein] (rxn34713)